protein-glutamine gamma-glutamyltransferase (bacterial) (EC 2.3.2.13): catalytic mechanism

Transglutaminases, TGase, catalyse an acyl transfer reaction in which gamma-caboxyamide groups of the peptide-bound glutamine residues act as acyl donors with e-amino lysine groups as acyl acceptors. The microbial tranglutaminase, MTG, from Streptoverticllium mobaraense is Ca2+ independent unlike mammalian TGases and folds in to aplate-like shape with a deep cleft at the edge of the molecule. MTG is secreted from the cytoplasm and is activated by proteolytic processing. The additional pro-sequence consisting of 45 amino acid residues at the N terminus is cleaved off, resulting in the active form, the mature enzyme. Industrial applications of MTG include improving the physical and textural properties of protein-rich foods.
Reference protein: Protein-glutamine gamma-glutamyltransferase,  (P81453) of Streptomyces mobaraensis (Streptoverticillium mobaraense)
Reaction: glutamine residue (CHEBI:32677) + alkylamine (CHEBI:13759) => ammonia (CHEBI:16134) + N(5)-alkyl-L-glutamine residue (CHEBI:83697)

Catalytic residues:
- Cys140 (Cys64 in PDB 1iu4 chain A, CATH 3.90.1360.10): covalently attached, electrostatic stabiliser, nucleofuge, nucleophile, proton acceptor, proton donor
- His350 (His274 in PDB 1iu4 chain A, CATH 3.90.1360.10): electrostatic stabiliser, hydrogen bond donor
- Asp331 (Asp255 in PDB 1iu4 chain A, CATH 3.90.1360.10): electrostatic stabiliser, hydrogen bond acceptor, proton acceptor, proton donor
- Trp348 (Trp272 in PDB 1iu4 chain A, CATH 3.90.1360.10): electrostatic stabiliser

Mechanism proposal 1 (rating 3 of 3): MTG is involved in catalysing an acyl transfer reaction between protein glutamine and alkylamine, producing protein N(5)-alkylglutamine and ammonia. The residues Cys 64, Asp 255 and His 274 superimpose well on the 'Cys, His, Asp' catalytic triad of other transglutaminases, such as Factor XIII. However, the relative positions of MTG His and Asp seem to be reversed relative to the Cys residue and therefore the catalytic triad is not conserved in the active site of MTG, Hence, a cysteine-like protease mechanism is proposed, in which Asp 255 plays the role of the His residue in factor XIII-like TGases. Cys 64 is sufficiently exposed to the solvent and is deprotonated by water. The thiolate ion of Cys 64 nucleophilically attacks an acyl donor, the carbonyl C of the substrate Gln residue side chain. Electrostatic interaction of Asp 255 with water facilitates donation of a proton from Asp 255 to the resulting oxyanion from nucleophilic attack, and ammonia is released. The Asp 255 gamma-carboxyl group and the His 274 imidazole ring form a hydrogen bond to allow a favourable conformation. The Asp 255 oxygen is negatively charged and nucleophilically attacks a proton of a Lys residue acyl acceptor. Lys 269 side chain acts as an acyl acceptor as the NH attacks the transition state acyl group. Cys 64 N and Trp 272 Ne1 contribute to the stabilising oxyanion hole by forming hydrogen bonds. The product is released from the oxyanion intermediate.
Step 1. Solvent water deprotonates Cys64.
Step 2. Cys64 performs a nucleophilic attack on the carbonyl carbon of glutamine.
Step 3. Asp255 protonates the oxyanion to release the ammonia leaving group.
Step 4. Negatively charged Asp255 is protonated from nucleophilic attack on lysine amine group. Lysine amine group then attacks the carbonyl carbon.
Step 5. Collapse of proposed oxyanion transition state.
Step 6. Cys64 is reprotonated by a solvent water molecule.
Chemical components: bimolecular nucleophilic addition, elimination (not covered by the Ingold mechanisms), enzyme-substrate complex formation, intermediate terminated, overall product formed, bimolecular nucleophilic substitution, native state of enzyme regenerated, enzyme-substrate complex cleavage, unimolecular elimination by the conjugate base, intermediate collapse, heterolysis, overall reactant used, intermediate formation, proton transfer
References: Crystal Structure of Microbial Transglutaminase from Streptoverticillium mobaraense (PMID:12221081)
